Putative sulfate assimilation cluster (SEED subsystem)

Functional roles, each with the reactions it catalyses.

Alkanesulfonates-binding protein
  rxn05172: H2O [inside] + ATP [inside] + Taurine [outside] => ADP [inside] + Phosphate [inside] + H+ [inside] + Taurine [inside]
  rxn05512: H2O [inside] + ATP [inside] + butanesulfonate [outside] => ADP [inside] + Phosphate [inside] + H+ [inside] + butanesulfonate [inside]
  rxn05552: H2O [inside] + ATP [inside] + ethanesulfonate [outside] => ADP [inside] + Phosphate [inside] + H+ [inside] + ethanesulfonate [inside]
  rxn05585: H2O [inside] + ATP [inside] + hexanesulfonate [outside] => ADP [inside] + Phosphate [inside] + H+ [inside] + hexanesulfonate [inside]
  rxn05594: H2O [inside] + ATP [inside] + Isethionate [outside] => ADP [inside] + Phosphate [inside] + H+ [inside] + Isethionate [inside]
  rxn05599: H2O [inside] + ATP [inside] + L-Cysteate [outside] => ADP [inside] + Phosphate [inside] + H+ [inside] + L-Cysteate [inside]
  rxn05620: H2O [inside] + ATP [inside] + MOPS [outside] => ADP [inside] + Phosphate [inside] + H+ [inside] + MOPS [inside]
  rxn05621: H2O [inside] + ATP [inside] + methanesulfonate [outside] => ADP [inside] + Phosphate [inside] + H+ [inside] + methanesulfonate [inside]
  rxn05656: H2O [inside] + ATP [inside] + Sulfoacetate [outside] => ADP [inside] + Phosphate [inside] + H+ [inside] + Sulfoacetate [inside]

Class: Clustering-based subsystems